Organism: Haemophilus influenzae (strain ATCC 51907 / DSM 11121 / KW20 / Rd)

Sub-pathway: FAD from FMN
Step 1 of 1: Bifunctional riboflavin kinase/FMN adenylyltransferase, gene ribF (HI_0963), UniProt P44957, EC 2.7.1.26, 2.7.7.2
  riboflavin + ATP = FMN + ADP + H(+) [RHEA:14357]
  FMN + ATP + H(+) = FAD + diphosphate [RHEA:17237]
  Evidence for the pathway: by similarity

Pathway: FAD biosynthesis (cofactor biosynthesis) in Haemophilus influenzae (strain ATCC 51907 / DSM 11121 / KW20 / Rd).
